TXNDC11 (thioredoxin domain containing 11)
Signalling relations curated in SPIKE. Organism: Homo sapiens.

- Interacts with: KRT15 (IP) [PMID 16713569]; GFI1B (IP) [PMID 16713569]; CYB561D2 (IP) [PMID 16713569]